Amn+Cubn
Organism: Mus musculus

Ligands in cell-cell communication lists:
1. Apoa1 (Apolipoprotein A-I): listed by CellChatDB v2; ApoA signalling; cell-cell contact